Protein lipoylation via endogenous pathway in Geobacillus thermodenitrificans (strain NG80-2)

Class: Protein modification

Sub-pathway: protein N(6)-(lipoyl)lysine from octanoyl-[acyl-carrier-protein]
Member: Lipoyl synthase, gene lipA (GTNG_2924), UniProt A4ISG5, EC 2.8.1.8
  [[Fe-S] cluster scaffold protein carrying a second [4Fe-4S](2+) cluster] + N(6)-octanoyl-L-lysyl-[protein] + 2 oxidized [2Fe-2S]-[ferredoxin] + 2 S-adenosyl-L-methionine + 4 H(+) = [[Fe-S] cluster scaffold protein] + N(6)-[(R)-dihydrolipoyl]-L-lysyl-[protein] + 4 Fe(3+) + 2 hydrogen sulfide + 2 5'-deoxyadenosine + 2 L-methionine + 2 reduced [2Fe-2S]-[ferredoxin] [RHEA:16585]
  Cofactors: [4Fe-4S] cluster
  Location: Cytoplasm
  Function: Catalyzes the radical-mediated insertion of two sulfur atoms into the C-6 and C-8 positions of the octanoyl moiety bound to the lipoyl domains of lipoate-dependent enzymes, thereby converting the octanoylated domains into lipoylated derivatives.
  Evidence for the pathway: by sequence model
